Type: protein
Organism: Homo sapiens

Curated causal relations that act on it:
1. Ub:E2 (complex: E2 conjugating enzyme, Ubiquitin) up-regulates the activity of [this protein] by ubiquitination.
  Evidence (PMID 34199813; Homo sapiens): The ubiquitination process is mediated sequentially by three classes of enzymes consisting of a Ub-activating enzyme E1, a Ub-conjugating enzyme E2, and a Ub ligase E3. Ub is first activated by E1 in an adenosine 5′-triphosphate (ATP)-dependent manner t

Regulated entity: DCST1
Identifier: Q5T197
Protein name: E3 ubiquitin-protein ligase DCST1